ENPP2 (Autotaxin, Q13822), Homo sapiens

Lipid metabolism enzyme curated in SwissLipids (SLP:000000393). Curated reactions: 17.

1. 1-dodecanoyl-sn-glycero-3-phosphocholine + H2O => 1-dodecanoyl-sn-glycero-3-phosphate + H+ + choline (RHEA:38992)
2. H2O + octadecasphing-4-enine-phosphocholine => H+ + sphingosine 1-phosphate + choline (RHEA:38920)
3. 1-(9Z-octadecenoyl)-sn-glycero-3-phosphocholine + H2O => choline + H+ + 1-(9Z-octadecenoyl)-sn-glycero-3-phosphate (RHEA:38916)
4. H2O + 1-tetradecanoyl-sn-glycero-3-phosphocholine => H+ + choline + 1-tetradecanoyl-sn-glycero-3-phosphate (RHEA:38984)
5. 1-decanoyl-sn-glycero-3-phosphocholine + H2O => choline + 1-decanoyl-sn-glycero-3-phosphate + H+ (RHEA:41132)
6. 1-hexadecanoyl-sn-glycero-3-phosphocholine + H2O => 1-hexadecanoyl-sn-glycero-3-phosphate + choline + H+ (RHEA:38976)
7. 1-octadecanoyl-sn-glycero-3-phosphocholine + H2O => 1-octadecanoyl-sn-glycero-3-phosphate + H+ + choline (RHEA:38980)
8. 1-(9Z,12Z)-octadecadienoyl-sn-glycero-3-phosphocholine + H2O => choline + H+ + 1-(9Z,12Z-octadecadienoyl)-sn-glycero-3-phosphate (RHEA:41136)
9. 1-(5Z,8Z,11Z,14Z-eicosatetraenoyl)-sn-glycero-3-phosphocholine + H2O => choline + H+ + 1-(5Z,8Z,11Z,14Z-eicosatetraenoyl)-sn-glycero-3-phosphate (RHEA:41140)
10. H2O + 1-O-hexadecyl-sn-glycero-3-phosphocholine => choline + 1-O-hexadecyl-sn-glycero-3-phosphate + H+ (RHEA:41144)
11. H2O + 1-hexanoyl-sn-glycero-3-phosphocholine => 1-hexanoyl-sn-glycero-3-phosphate + H+ + choline (RHEA:41401)
12. H2O + 1,2-dioctanoyl-sn-glycero-3-phosphocholine => 1,2-dioctanoyl-sn-glycero-3-phosphate + H+ + choline (RHEA:41417)
13. 1,2-didecanoyl-sn-glycero-3-phosphocholine + H2O => 1,2-didecanoyl-sn-glycero-3-phosphate + choline + H+ (RHEA:41413)
14. 1-O-(1Z-alkenyl)-sn-glycero-3-phosphocholine + H2O => 1-O-(1Z-alkenyl)-sn-glycero-3-phosphate + H+ + choline (RHEA:41589)
15. 1-O-(9Z-octadecenyl)-sn-glycero-3-phosphocholine + H2O => H+ + choline + 1-O-(9Z-octadecenyl)-sn-glycero-3-phosphate (RHEA:41685)
16. H2O + 2-acyl-sn-glycero-3-phosphocholine => 2-acyl-sn-glycero-3-phosphate + choline + H+ (RHEA:41713)
17. 2-acyl-sn-glycero-3-phospho-L-serine + H2O => L-serine + 2-acyl-sn-glycero-3-phosphate + H+ (RHEA:41717)